MNXR123982: reaction in the MetaNetX namespace

Reaction: a 1,2-diacyl-3-O-[beta-D-glucopyranosyl-(1->6)-O-beta-D-glucopyranosyl]-sn-glycerol [side 1] = a 1,2-diacyl-3-O-[beta-D-glucopyranosyl-(1->6)-O-beta-D-glucopyranosyl]-sn-glycerol [side 2]
Mass and charge balanced. Transport between compartments.

The same reaction in each source database:
- MetaCyc TRANS-RXN-315: a 1,2-diacyl-3-O-[beta-D-glucopyranosyl-(1->6)-O-beta-D-glucopyranosyl]-sn-glycerol [inside] => a 1,2-diacyl-3-O-[beta-D-glucopyranosyl-(1->6)-O-beta-D-glucopyranosyl]-sn-glycerol [outside]
